tributyltin (part 2 of 2)
Homo sapiens, Comparative Toxicogenomics Database, MeSH C011559

- 1,2-bis(2-aminophenoxy)ethane N,N,N',N'-tetraacetic acid acetoxymethyl ester inhibits the reaction [tributyltin results in increased phosphorylation of MAPK3 protein] (PMID 11042092)
- 2-(2-amino-3-methoxyphenyl)-4H-1-benzopyran-4-one inhibits the reaction [tributyltin results in increased activity of MAPK3 protein] (PMID 18989867)
- 2-(2-amino-3-methoxyphenyl)-4H-1-benzopyran-4-one inhibits the reaction [tributyltin results in increased phosphorylation of MAPK3 protein] (PMID 23523586)
- Estradiol promotes the reaction [tributyltin results in increased expression of and results in increased phosphorylation of MAPK3 protein] (PMID 23523586)
- tributyltin affects the phosphorylation of and affects the activity of MAPK3 protein (PMID 34329126)
- tributyltin results in increased expression of and results in increased phosphorylation of MAPK3 protein (PMID 23523586)
- [U 0126 co-treated with 2-(2-amino-3-methoxyphenyl)-4H-1-benzopyran-4-one] inhibits the reaction [tributyltin results in increased activity of MAPK3 protein] (PMID 18989867)
- U 0126 inhibits the reaction [tributyltin results in increased activity of MAPK3 protein] (PMID 18989867)
- [Tetrachlorodibenzodioxin co-treated with 3,4,5,3',4'-pentachlorobiphenyl co-treated with 2,4,5,2',4',5'-hexachlorobiphenyl co-treated with perfluorooctane sulfonic acid co-treated with hexabromocyclododecane co-treated with 2,2',4,4'-tetrabromodiphenyl ether co-treated with tributyltin co-treated with methylmercuric chloride] results in increased expression of MC2R mRNA (PMID 25765474)
- 2-(2-amino-3-methoxyphenyl)-4H-1-benzopyran-4-one inhibits the reaction [tributyltin affects the localization of NCAM1 protein] (PMID 20883105)
- Tretinoin promotes the reaction [tributyltin results in decreased expression of NME2 protein] (PMID 30806631)
- tributyltin binds to and results in increased activity of NR1I2 protein (PMID 33049310)
- T 0070907 inhibits the reaction [tributyltin results in increased expression of PPARG mRNA] (PMID 29787037)
- tributyltin binds to and results in increased activity of PPARG protein (PMID 19497422, 24155963, 24786373)
- tributyltin inhibits the reaction [GW 1929 binds to PPARG protein] (PMID 31016361)
- tributyltin inhibits the reaction [Rosiglitazone binds to PPARG protein] (PMID 19497422)
- tributyltin inhibits the reaction [triphenyltin chloride binds to PPARG protein] (PMID 19497422)
- tributyltin affects the expression of and results in increased phosphorylation of RAF1 protein (PMID 24038145)
- tributyltin results in increased activity of [RARG protein binds to RXRA protein] (PMID 30639747)
- RXRA protein mutant form results in decreased susceptibility to tributyltin (PMID 30639747)
- tributyltin inhibits the reaction [Alitretinoin binds to RXRA protein] (PMID 15941851)
- tributyltin inhibits the reaction [triphenyltin hydroxide binds to RXRA protein] (PMID 15941851)
- [Finasteride co-treated with tributyltin co-treated with Testosterone] results in increased expression of SRD5A1 mRNA (PMID 23523586)
- [tributyltin co-treated with Testosterone] results in increased expression of SRD5A1 mRNA (PMID 23523586)
- Finasteride promotes the reaction [tributyltin inhibits the reaction [Testosterone results in increased expression of SRD5A2 mRNA]] (PMID 23523586)
- tributyltin inhibits the reaction [Testosterone results in increased expression of SRD5A2 mRNA] (PMID 23523586)
- tributyltin promotes the reaction [Finasteride inhibits the reaction [Testosterone results in increased expression of SRD5A2 mRNA]] (PMID 23523586)
- tributyltin binds to and results in increased activity of THRA protein (PMID 33049310)
- tributyltin binds to and results in increased activity of THRB protein (PMID 33049310)
- 4-(4-fluorophenyl)-2-(4-hydroxyphenyl)-5-(4-pyridyl)imidazole inhibits the reaction [tributyltin results in increased expression of and results in increased secretion of TNF protein] (PMID 29532501)
- batimastat inhibits the reaction [tributyltin results in increased secretion of TNF protein] (PMID 29532501)
- tributyltin affects the reaction [Lipopolysaccharides results in increased secretion of TNF protein] (PMID 17092623)
- tributyltin results in increased expression of and results in increased secretion of TNF protein (PMID 29532501)
- 2-(2,6-dimethylmorpholin-4-yl)-N-(5-(6-morpholin-4-yl-4-oxo-4H-pyran-2-yl)-9H-thioxanthen-2-yl)acetamide inhibits the reaction [tributyltin results in increased expression of TP53 protein] (PMID 36319700)
- pyrazolanthrone inhibits the reaction [tributyltin results in increased expression of TP53 protein] (PMID 36319700)
- Tretinoin promotes the reaction [tributyltin results in decreased expression of VIM mRNA] (PMID 31634547)
- Tretinoin promotes the reaction [tributyltin results in decreased expression of VIM protein] (PMID 30806631, 31634547)

Effects on cell and tissue processes:
- tributyltin results in increased activation of cysteine-type endopeptidase activity involved in apoptotic process, in Cerebral Cortex, Neural Stem Cells, Cells, Cultured (PMID 25841707)
- tributyltin results in increased activation of cysteine-type endopeptidase activity involved in apoptotic process, in Embryo, Mammalian, Neural Stem Cells, Cell Line (PMID 25841707)
- tributyltin results in decreased activation of GTPase activity, in Killer Cells, Natural (PMID 24038145)
- tributyltin results in increased activation of protein kinase C activity, in Killer Cells, Natural (PMID 26228090)
- tributyltin results in decreased adenylate cyclase activity, in Adrenal Glands, Cell Line, Tumor (PMID 29549738)
- ATP6 gene mutant form promotes the reaction [tributyltin results in decreased aerobic respiration], in Bone and Bones, Cell Line, Tumor, Mitochondria (PMID 27129022)
- ATP6 gene mutant form promotes the reaction [tributyltin results in decreased aerobic respiration], in Lung, Cell Line, Tumor, Mitochondria (PMID 27129022)
- tributyltin results in decreased aerobic respiration, in Bone and Bones, Cell Line, Tumor, Mitochondria (PMID 27129022)
- tributyltin results in decreased aerobic respiration, in Lung, Cell Line, Tumor, Mitochondria (PMID 27129022)
- tributyltin results in decreased aldosterone secretion, in Adrenal Glands, Cell Line, Tumor (PMID 29549738)
- tributyltin results in decreased alkaline phosphatase activity, in Bone Marrow, Mesenchymal Stem Cells (PMID 28011154)
- CASP3 protein affects the reaction [tributyltin results in increased apoptotic process], in Amnion, Cells (PMID 22223438)
- tributyltin results in increased apoptotic process, in Amnion, Cell Line (PMID 21626652)
- tributyltin results in increased apoptotic process, in Amnion, Cells (PMID 22223438)
- tributyltin results in increased apoptotic process, in Liver, Cell Line (PMID 27678064)
- tributyltin results in increased apoptotic process, in Insulin-Secreting Cells, Cell Line, Transformed (PMID 35563431)
- ATP6 gene mutant form promotes the reaction [tributyltin results in decreased ATP biosynthetic process], in Bone and Bones, Cell Line, Tumor, Mitochondria (PMID 27129022)
- ATP6 gene mutant form promotes the reaction [tributyltin results in decreased ATP biosynthetic process], in Lung, Cell Line, Tumor, Mitochondria (PMID 27129022)
- tributyltin results in decreased ATP biosynthetic process, in Bone and Bones, Cell Line, Tumor, Mitochondria (PMID 27129022)
- tributyltin results in decreased ATP biosynthetic process, in Lung, Cell Line, Tumor, Mitochondria (PMID 27129022)
- tributyltin results in decreased ATP biosynthetic process, in Killer Cells, Natural (PMID 17149696)
- tributyltin results in decreased ATP biosynthetic process, in Adrenal Glands, Cell Line, Tumor (PMID 29549738)
- tributyltin results in decreased cAMP biosynthetic process, in Adrenal Glands, Cell Line, Tumor (PMID 29549738)
- tributyltin results in decreased cardiolipin biosynthetic process, in Ovary, Theca Cells (PMID 38630605)
- tributyltin results in increased cell death, in Lung (PMID 34329126)
- tributyltin affects cell growth, in Leukocytes, Mononuclear, Cells, Cultured (PMID 25382723)
- tributyltin results in decreased cell growth, in Killer Cells, Natural, Cells, Cultured (PMID 25382723)
- tributyltin affects cell population proliferation, in Liver, Cell Line (PMID 27678064)
- tributyltin analog results in decreased cell population proliferation, in Mammary Glands, Human, Cell Line, Tumor (PMID 28709983)
- tributyltin results in decreased cell population proliferation, in Mammary Glands, Human, Cell Line, Tumor (PMID 28709983)
- tributyltin results in decreased cellular metabolic process, in Cartilage, Chondrocytes, Cells, Cultured (PMID 36319700)
- tributyltin results in decreased cellular metabolic process, in Insulin-Secreting Cells, Cell Line, Transformed (PMID 35563431)
- tributyltin results in decreased cellular metabolic process, in MCF-7 Cells (PMID 38936095)
- tributyltin results in decreased cortisol secretion, in Adrenal Glands, Cell Line, Tumor (PMID 29549738)
- tributyltin results in increased cysteine-type peptidase activity, in Insulin-Secreting Cells, Cell Line, Transformed (PMID 35563431)
- tributyltin results in increased detection of oxidative stress, in MCF-7 Cells (PMID 38936095)
- [tributyltin results in increased detection of oxidative stress] which results in increased abundance of Reactive Oxygen Species, in MCF-7 Cells (PMID 38936095)
- tributyltin results in increased DNA hypermethylation, in Bone Marrow, Mesenchymal Stem Cells (PMID 28011154)
- tributyltin results in increased DNA hypomethylation, in Bone Marrow, Mesenchymal Stem Cells (PMID 28011154)
- tributyltin results in decreased estradiol secretion, in Adrenal Glands, Cell Line, Tumor (PMID 29549738)
- tributyltin results in increased fat cell differentiation, in Stromal Cells, Stem Cells (PMID 24513447)
- tributyltin results in increased fat cell differentiation, in Bone Marrow, Mesenchymal Stem Cells (PMID 28011154)
- ATP6 mutant form promotes the reaction [tributyltin results in decreased hydrogen peroxide biosynthetic process], in Bone and Bones, Cell Line, Tumor, Mitochondria (PMID 27129022)
- tributyltin results in decreased isocitrate dehydrogenase (NAD+) activity, in Embryo, Mammalian, Cell Line, Tumor (PMID 26961604)
- T 0070907 inhibits the reaction [tributyltin results in increased lipid biosynthetic process], in Bone Marrow, Mesenchymal Stem Cells (PMID 29787037)
- tributyltin results in increased lipid biosynthetic process, in Bone Marrow, Mesenchymal Stem Cells (PMID 28011154, 29787037)
- tributyltin results in increased lipid biosynthetic process, in Embryo, Mammalian, Mesoderm, Stem Cells, Cells, Cultured (PMID 27815650)
- tributyltin promotes the reaction [[Dexamethasone co-treated with 1-Methyl-3-isobutylxanthine co-treated with INS protein] results in increased lipid droplet formation], in Bone Marrow, Mesenchymal Stem Cells, Cells, Cultured (PMID 31016361, 34864131)
- tributyltin promotes the reaction [[Glucose co-treated with Dexamethasone co-treated with 1-Methyl-3-isobutylxanthine co-treated with INS1 protein] results in increased lipid droplet formation], in Bone Marrow, Mesenchymal Stem Cells, Cells, Cultured (PMID 32407875)
- tributyltin results in increased lipid droplet formation, in Hepatocytes, Cell Line, Tumor (PMID 32353385)
- tributyltin results in increased lipid droplet formation, in MCF-7 Cells (PMID 38936095)
- tributyltin results in increased lipid droplet formation, in Hep G2 Cells (PMID 39778647)
- [tributyltin results in increased neutral lipid biosynthetic process] which results in increased lipid droplet formation, in Ovary, Theca Cells (PMID 38630605)
- tributyltin results in decreased lipid homeostasis, in Hepatocytes, Cell Line, Tumor (PMID 32353385)
- tributyltin results in decreased lipid homeostasis, in Ovary, Theca Cells (PMID 38630605)
- [tributyltin results in decreased lipid homeostasis] which results in increased abundance of Diglycerides, in Hepatocytes, Cell Line, Tumor (PMID 32353385)
- [tributyltin results in decreased lipid homeostasis] which results in increased abundance of Lysophosphatidylcholines, in Hepatocytes, Cell Line, Tumor (PMID 32353385)
- [tributyltin results in decreased lipid homeostasis] which results in increased abundance of Phosphatidylcholines, in Hepatocytes, Cell Line, Tumor (PMID 32353385)
- [tributyltin results in decreased lipid homeostasis] which results in increased abundance of Sphingomyelins, in Hepatocytes, Cell Line, Tumor (PMID 32353385)
- [tributyltin results in decreased lipid homeostasis] which results in increased abundance of Triglycerides, in Hepatocytes, Cell Line, Tumor (PMID 32353385)
- tributyltin results in increased lipid metabolic process, in MCF-7 Cells (PMID 38936095)
- [tributyltin results in increased lipid metabolic process] which results in increased abundance of Lipids, in MCF-7 Cells (PMID 38936095)
- tributyltin results in increased MAP kinase activity, in Amnion, Cell Line (PMID 21626652)
- tributyltin results in decreased microtubule cytoskeleton organization, in Amnion, Cell Line (PMID 21626652)
- tributyltin results in decreased natural killer cell mediated cytotoxicity directed against tumor cell target, in K562 Cells (PMID 17149696)
- tributyltin results in increased negative regulation of cell population proliferation, in Umbilical Arteries, Myocytes, Smooth Muscle, Cells, Cultured (PMID 29580985)
- tributyltin results in increased negative regulation of cell population proliferation, in Hepatocytes, Cell Line, Tumor (PMID 32353385)
- [tributyltin results in increased activity of [RARG protein binds to RXRA protein]] which results in increased negative regulation of DNA-templated transcription, in COS Cells (PMID 30639747)
- dimethyl alpha-ketoglutarate inhibits the reaction [tributyltin results in increased negative regulation of mitotic cell cycle], in Embryo, Mammalian, Cell Line, Tumor (PMID 26961604)
- IDH3A protein affects the reaction [tributyltin results in increased negative regulation of mitotic cell cycle], in Embryo, Mammalian, Cell Line, Tumor (PMID 26961604)
- tributyltin results in increased negative regulation of mitotic cell cycle, in Embryo, Mammalian, Cell Line, Tumor (PMID 26961604)
- tributyltin results in increased neutral lipid biosynthetic process, in Ovary, Theca Cells (PMID 38630605)
- tributyltin analog results in increased peptidase activator activity involved in apoptotic process, in Mammary Glands, Human, Cell Line, Tumor (PMID 28709983)
- tributyltin results in increased peptidase activator activity involved in apoptotic process, in Mammary Glands, Human, Cell Line, Tumor (PMID 28709983)
- DFFB protein promotes the reaction [tributyltin results in increased positive regulation of apoptotic process], in Jurkat Cells (PMID 31401084)
- tributyltin results in increased positive regulation of apoptotic process, in Jurkat Cells (PMID 31401084)
- diazepinylbenzoic acid inhibits the reaction [tributyltin inhibits the reaction [[Ascorbic Acid co-treated with beta-glycerophosphoric acid co-treated with Dexamethasone co-treated with INS protein] results in increased positive regulation of bone development]], in Mesenchymal Stem Cells, Cells, Cultured (PMID 25932594)
- tributyltin inhibits the reaction [[Ascorbic Acid co-treated with beta-glycerophosphoric acid co-treated with Dexamethasone co-treated with INS protein] results in increased positive regulation of bone development], in Mesenchymal Stem Cells, Cells, Cultured (PMID 25932594)
- tributyltin promotes the reaction [LG 100268 inhibits the reaction [[Ascorbic Acid co-treated with beta-glycerophosphoric acid co-treated with Dexamethasone co-treated with INS protein] results in increased positive regulation of bone development]], in Mesenchymal Stem Cells, Cells, Cultured (PMID 25932594)
- tributyltin results in increased positive regulation of cell death, in Induced Pluripotent Stem Cells, Neurons, Cells, Cultured (PMID 25841707)
- tributyltin results in increased positive regulation of cell death, in Bone and Bones, Cell Line, Tumor (PMID 29162470)
- tributyltin results in decreased positive regulation of cell population proliferation, in MCF-7 Cells (PMID 25743928)
- DFFB protein promotes the reaction [tributyltin results in increased positive regulation of cysteine-type endopeptidase activity involved in execution phase of apoptosis], in Jurkat Cells (PMID 31401084)
- tributyltin results in increased positive regulation of cysteine-type endopeptidase activity involved in execution phase of apoptosis, in Jurkat Cells (PMID 31401084)
- tributyltin results in increased positive regulation of diacylglycerol biosynthetic process, in Ovary, Theca Cells (PMID 38630605)
- [tributyltin results in increased activity of RXRA protein] which results in increased positive regulation of DNA-templated transcription, in COS Cells (PMID 30639747)
- Acetylcysteine inhibits the reaction [tributyltin results in increased positive regulation of insulin secretion involved in cellular response to glucose stimulus], in Islets of Langerhans (PMID 28180948)
- Fulvestrant inhibits the reaction [tributyltin results in increased positive regulation of insulin secretion involved in cellular response to glucose stimulus], in Islets of Langerhans (PMID 28180948)
- Ro 32-0432 inhibits the reaction [tributyltin results in increased positive regulation of insulin secretion involved in cellular response to glucose stimulus], in Islets of Langerhans (PMID 28180948)
- tributyltin results in increased positive regulation of insulin secretion involved in cellular response to glucose stimulus, in Islets of Langerhans (PMID 28180948)
- tributyltin results in increased positive regulation of lipid storage, in Hepatocytes, Cell Line, Tumor (PMID 32353385)
- DFFB protein promotes the reaction [tributyltin results in increased positive regulation of reactive oxygen species biosynthetic process], in Jurkat Cells (PMID 31401084)
- tributyltin results in increased positive regulation of reactive oxygen species biosynthetic process, in Jurkat Cells (PMID 31401084)
- tributyltin results in increased positive regulation of triglyceride biosynthetic process, in Ovary, Theca Cells (PMID 38630605)
- tributyltin affects the reaction [Serotonin results in increased positive regulation of vasoconstriction], in Umbilical Arteries (PMID 29580985)
- tributyltin inhibits the reaction [Histamine results in increased positive regulation of vasoconstriction], in Umbilical Arteries (PMID 29580985)
- tributyltin inhibits the reaction [Potassium Chloride results in increased positive regulation of vasoconstriction], in Umbilical Arteries (PMID 29580985)
- ATP6 gene mutant form promotes the reaction [tributyltin affects regulation of mitochondrial membrane potential], in Lung, Cell Line, Tumor, Mitochondria (PMID 27129022)
- tributyltin affects regulation of mitochondrial membrane potential, in Lung, Cell Line, Tumor, Mitochondria (PMID 27129022)
- tributyltin results in decreased sphingomyelin biosynthetic process, in Ovary, Theca Cells (PMID 38630605)
- tributyltin results in increased testosterone secretion, in Adrenal Glands, Cell Line, Tumor (PMID 29549738)
